CDP-L-myo-inositol myo-inositolphosphotransferase
KEGG ortholog K07291
Symbol: dipps
EC: 2.7.8.34

Reactions catalysed
  CDP-1L-myo-inositol + 1D-myo-Inositol 3-phosphate <=> CMP + Bis(1L-myo-inositol)-3,1'-phosphate 1-phosphate (R09670)

Pathways
  Inositol phosphate metabolism (map00562)
  Metabolic pathways (map01100)

Functional classification
  Enzymes > 2. Transferases > 2.7  Transferring phosphorus-containing groups > 2.7.8  Transferases for other substituted phosphate groups > 2.7.8.34  CDP-L-myo-inositol myo-inositolphosphotransferase

Cross-references
  COG: COG0558

References
  Rodionov DA et al. Genomic identification and in vitro reconstitution of a complete biosynthetic pathway for the osmolyte di-myo-inositol-phosphate. Proc Natl Acad Sci U S A 104:4279-84 (2007) doi:10.1073/pnas.0609279104
